Mitogen-activated protein kinase kinase kinase kinases
Organism: Homo sapiens
Source: HGNC, mainclass

Members (5):
MAP4K1, MAP4K2, MAP4K3, MAP4K4, MAP4K5